N-glycan degradation in Homo sapiens
Subsystem of Recon 2, a genome-scale metabolic model of Homo sapiens, version 2.04. It holds 16 reactions and 15 genes.

1. alpha-mannosidase, EC 3.2.1.24
   2 H2O + (alpha-D-mannosyl)2-beta-D-mannosyl-N-acetylglucosamine -> 2 D-Mannose + beta-1,4-mannose-N-acetylglucosamine  (cytosol)
   Genes: MAN2C1

2. endo-beta-N-acetylglucosaminidase, EC 3.2.1.96
   H2O + de-Fuc form of PA6 (w/o peptide linkage) -> N-acetyl-D-glucosamine + de-Fuc, reducing GlcNAc removed form of PA6 (w/o peptide linkage)  (cytosol)
   Genes: ENGASE
   Evidence: PMID 12114544

3. sialidase, EC 3.2.1.18
   2 H2O + de-Fuc, reducing GlcNAc removed form of PA6 (w/o peptide linkage) -> 2 N-acetylneuraminate + de-Fuc, reducing GlcNAc removed, de-Sia form of PA6 (w/o peptide linkage)  (cytosol)
   Genes: (NEU2) or (NEU4)
   Evidence: PMID 10191093

4. endo-beta-N-acetylglucosaminidase, EC 3.2.1.96
   H2O + n2m2nmasn (w/o peptide linkage) -> N-acetyl-D-glucosamine + reducing GlcNAc removed form of n2m2nmasn (w/o peptide)  (cytosol)
   Genes: ENGASE
   Evidence: PMID 12114544

5. alpha-fucosidase, extracellular, EC 3.2.1.51
   H2O + PA6 -> L-fucose + de-Fuc form of PA6  (extracellular space)
   Genes: FUCA2

6. alpha-fucosidase, lysosomal, EC 3.2.1.51
   H2O + PA6 -> L-fucose + de-Fuc form of PA6  (lysosome)
   Genes: FUCA1

7. glycosylasparaginase, lysosomal, EC 3.5.1.26
   H2O + de-Fuc form of PA6 -> protein-linked asparagine residue (N-glycosylation site) + de-Fuc form of PA6 (w/o peptide linkage)  (lysosome)
   Genes: AGA

8. endo-beta-N-acetylglucosaminidase, lysosomal, EC 3.2.1.96
   H2O + de-Fuc form of PA6 (w/o peptide linkage) -> N-acetyl-D-glucosamine + de-Fuc, reducing GlcNAc removed form of PA6 (w/o peptide linkage)  (lysosome)

9. sialidase, lysosomal, EC 3.2.1.18
   2 H2O + de-Fuc, reducing GlcNAc removed form of PA6 (w/o peptide linkage) -> 2 N-acetylneuraminate + de-Fuc, reducing GlcNAc removed, de-Sia form of PA6 (w/o peptide linkage)  (lysosome)
   Genes: (CTSA) and (GLB1) and (GALNS) and (NEU1)
   Evidence: PMID 11550799, 1755850, 1794986, 1953646, 2111707, 3143362, 39554, 7213753, 7575473, 8985184, 9020182, 9054950

10. beta-galactosidase, lysosomal, EC 3.2.1.23
   2 H2O + de-Fuc, reducing GlcNAc removed, de-Sia form of PA6 (w/o peptide linkage) -> de-Fuc, reducing GlcNAc removed, de-Sia, de-Gal form of PA6 (w/o peptide linkage) + 2 D-Galactose  (lysosome)
   Genes: (CTSA) and (GLB1) and (GALNS) and (NEU1) or (CTSA) and (GLB1)
   Evidence: PMID 11550799, 1755850, 1794986, 1953646, 2111707, 3143362, 39554, 7213753, 7575473, 8985184, 9020182, 9054950

11. beta-N-acetylhexosaminidase, lysosomal, EC 3.2.1.52
   2 H2O + de-Fuc, reducing GlcNAc removed, de-Sia, de-Gal form of PA6 (w/o peptide linkage) -> (alpha-D-mannosyl)2-beta-D-mannosyl-N-acetylglucosamine + 2 N-acetyl-D-glucosamine  (lysosome)
   Genes: (HEXA) or (HEXB) or (HEXA and HEXB)
   Evidence: PMID 10336991, 11707436, 12706724

12. alpha-mannosidase, lysosomal, EC 3.2.1.24
   2 H2O + (alpha-D-mannosyl)2-beta-D-mannosyl-N-acetylglucosamine -> 2 D-Mannose + beta-1,4-mannose-N-acetylglucosamine  (lysosome)
   Genes: MAN2B1
   Evidence: PMID 8910458

13. beta-mannosidase, lysosomal, EC 3.2.1.25
   H2O + beta-1,4-mannose-N-acetylglucosamine -> D-Mannose + N-acetyl-D-glucosamine  (lysosome)
   Genes: MANBA
   Evidence: PMID 9384606

14. glycosylasparaginase, lysosomal, EC 3.5.1.26
   H2O + N-Acetyl-beta-D-glucosaminyl-1,2-alpha-D-mannosyl-1,3-(N-acetyl-beta-D-glucosaminyl-1,2-alpha-D-mannosyl-1,6)-(N-acetyl-beta-D-glucosaminyl-1,4)-beta-D-mannosyl-1,4-N-acetyl-beta-D-glucosaminyl-R -> protein-linked asparagine residue (N-glycosylation site) + n2m2nmasn (w/o peptide linkage)  (lysosome)
   Genes: AGA

15. endo-beta-N-acetylglucosaminidase, lysosomal, EC 3.2.1.96
   H2O + n2m2nmasn (w/o peptide linkage) -> N-acetyl-D-glucosamine + reducing GlcNAc removed form of n2m2nmasn (w/o peptide)  (lysosome)

16. beta-N-acetylhexosaminidase, lysosomal, EC 3.2.1.52
   3 H2O + reducing GlcNAc removed form of n2m2nmasn (w/o peptide) -> (alpha-D-mannosyl)2-beta-D-mannosyl-N-acetylglucosamine + 3 N-acetyl-D-glucosamine  (lysosome)
   Genes: (HEXB) or (HEXA) or (HEXA and HEXB)
   Evidence: PMID 10336991, 11707436, 12706724

Genes: MAN2C1, MAN2B1, HEXB, HEXA, MANBA, ENGASE, FUCA2, FUCA1, CTSA, GLB1, GALNS, NEU1, AGA, NEU2, NEU4